Reaction class: C1b-C2b:*-*:C2b+C2b-C2b+C2b; C2b-C1c:*-O2a:C1b+C2b-C1b+C2b
KEGG reaction class RC00561 (atom-type changes at the reaction centre, the different atoms and the matched atoms)

Substrate-product pairs
* Arachidonate / 8(R)-HPETE
* Arachidonate / 5(S)-HPETE
* Arachidonate / 12(S)-HPETE
* Arachidonate / 15(S)-HPETE
* Arachidonate / 12(R)-HPETE
* Arachidonate / 11(R)-HPETE
* Arachidonate / 9(S)-HPETE
* Arachidonate / 8(S)-HPETE
* Linoleate / (9Z,11E)-(13S)-13-Hydroperoxyoctadeca-9,11-dienoic acid
* Linoleate / 9(S)-HPODE
* 13(S)-HPOT / (9Z,12Z,15Z)-Octadecatrienoic acid
* (9Z,12Z,15Z)-Octadecatrienoic acid / 9(S)-HPOT
* (9Z,12Z,15Z)-Octadecatrienoic acid / (9R,10E,12Z,15Z)-9-Hydroperoxyoctadeca-10,12,15-trienoate

Reactions
* Arachidonate + Oxygen <=> 15(S)-HPETE (R01593)
* Arachidonate + Oxygen <=> 8(R)-HPETE (R01594)
* Arachidonate + Oxygen <=> 5(S)-HPETE (R01595)
* Arachidonate + Oxygen <=> 12(S)-HPETE (R01596)
* Linoleate + Oxygen <=> (9Z,11E)-(13S)-13-Hydroperoxyoctadeca-9,11-dienoic acid (R03626)
* Arachidonate + Oxygen <=> 12(R)-HPETE (R07038)
* Arachidonate + Oxygen <=> 11(R)-HPETE (R07047)
* Arachidonate + Oxygen <=> 9(S)-HPETE (R07049)
* Arachidonate + Oxygen <=> 8(S)-HPETE (R07053)
* Linoleate + Oxygen <=> 9(S)-HPODE (R07057)
* (9Z,12Z,15Z)-Octadecatrienoic acid + Oxygen <=> 9(S)-HPOT (R07864)
* (9Z,12Z,15Z)-Octadecatrienoic acid + Oxygen <=> 13(S)-HPOT (R07869)
* (9Z,12Z,15Z)-Octadecatrienoic acid + Oxygen <=> (9R,10E,12Z,15Z)-9-Hydroperoxyoctadeca-10,12,15-trienoate (R09810)

Pathways
* Arachidonic acid metabolism (rn00590)
* Linoleic acid metabolism (rn00591)
* alpha-Linolenic acid metabolism (rn00592)
* Metabolic pathways (rn01100)
* Biosynthesis of secondary metabolites (rn01110)

Orthologs
* lipoxygenase [EC:1.13.11.12] (K00454)
* arachidonate 12-lipoxygenase [EC:1.13.11.31] (K00458)
* arachidonate 15-lipoxygenase [EC:1.13.11.33] (K00460)
* arachidonate 5-lipoxygenase [EC:1.13.11.34] (K00461)
* arachidonate 12-lipoxygenase (R-type) [EC:1.13.11.-] (K08021)
* arachidonate 15-lipoxygenase (second type) / 8-lipoxygenase (S-type) [EC:1.13.11.33 1.13.11.-] (K08022)
* linoleate 9S-lipoxygenase [EC:1.13.11.58] (K15718)
* arachidonate 15-lipoxygenase [EC:1.13.11.33] (K19246)
* arachidonate 8-lipoxygenase / allene oxide synthase [EC:1.13.11.40 4.2.1.-] (K26082)
